A KEGG module

Reaction steps
Step 1: 3-Methyl-2-oxobutanoic acid + Acetyl-CoA => alpha-Isopropylmalate. alpha-Isopropylmalate + CoA <=> Acetyl-CoA + 3-Methyl-2-oxobutanoic acid + H2O (R01213, EC 2.3.3.13); catalysed by 2-isopropylmalate synthase (leuA, IMS, K01649). Genes: budding yeast LEU4, LEU9; Arabidopsis MAML-4, IMS1; E. coli leuA.
Step 2: alpha-Isopropylmalate => (2R,3S)-3-Isopropylmalate. alpha-Isopropylmalate <=> 2-Isopropylmaleate + H2O (R03968, EC 4.2.1.33); then (2R,3S)-3-Isopropylmalate <=> 2-Isopropylmaleate + H2O (R04001, EC 4.2.1.33); catalysed by 3-isopropylmalate dehydratase (LEU1, K01702), 3-isopropylmalate/(R)-2-methylmalate dehydratase large subunit (leuC, IPMI-L, K01703), 3-isopropylmalate/(R)-2-methylmalate dehydratase small subunit (leuD, IPMI-S, K01704). Genes: budding yeast LEU1; Arabidopsis IIL1, AT2G43090; E. coli leuC, leuD.
Step 3: (2R,3S)-3-Isopropylmalate => 4-Methyl-2-oxopentanoate. (2R,3S)-3-Isopropylmalate + NAD+ <=> (2S)-2-Isopropyl-3-oxosuccinate + NADH + H+ (R04426, EC 1.1.1.85); then 4-Methyl-2-oxopentanoate + CO2 <=> (2S)-2-Isopropyl-3-oxosuccinate (R01652, EC 1.1.1.85); catalysed by 3-isopropylmalate dehydrogenase (leuB, IMDH, K00052). Genes: budding yeast LEU2; Arabidopsis IMD3, IMD2; E. coli leuB.

Required orthologs, block by block
Step 1: 2-isopropylmalate synthase (leuA, IMS, K01649)
Step 2: 3-isopropylmalate dehydratase (LEU1, K01702) or [complex of 3-isopropylmalate/(R)-2-methylmalate dehydratase large subunit (leuC, IPMI-L, K01703) + 3-isopropylmalate/(R)-2-methylmalate dehydratase small subunit (leuD, IPMI-S, K01704)]
Step 3: 3-isopropylmalate dehydrogenase (leuB, IMDH, K00052)

Logical definition
K01649 (K01702,K01703+K01704) K00052

Organisms with the complete set
- 8331 genomes: Bacteria 7624, Archaea 349, Fungi 187, Plants 170, Protists 1
- Including Saccharomyces cerevisiae (budding yeast), Arabidopsis thaliana (thale cress), Escherichia coli K-12 MG1655, Bacillus subtilis subsp. subtilis 168

The module described above: Leucine biosynthesis, 2-oxoisovalerate => 2-oxoisocaproate
KEGG module M00432
Class: Pathway modules > Amino acid metabolism > Branched-chain amino acid metabolism

Pathways
- Valine, leucine and isoleucine biosynthesis (map00290)
- Metabolic pathways (map01100)
- Biosynthesis of secondary metabolites (map01110)
- 2-Oxocarboxylic acid metabolism (map01210)
- Biosynthesis of amino acids (map01230)

Reaction modules
- RM001  2-Oxocarboxylic acid chain extension by tricarboxylic acid pathway
